Reaction: diphosphate (MNXM11) + AMP (MNXM728294) + L-Seryl-tRNA(Ser) (MNXM741352) = ATP (MNXM3) + L-serine (MNXM737787) + a tRNAser (MNXM91028)
Not balanced or not checked.
Compounds:
- diphosphate (MNXM11; chebi:33019), HO7P2, charge -3, SMILES [H]OP(=O)([O-])OP(=O)([O-])[O-]
- AMP (MNXM728294; chebi:456215), C10H12N5O7P, charge -2, SMILES NC1=NC=NC2=C1N=CN2[C@@H]1O[C@H](COP(=O)([O-])[O-])[C@@H](O)[C@H]1O
- L-Seryl-tRNA(Ser) (MNXM741352; keggC:C02553), C18H30NO18P2*3, charge 0, SMILES [*][C@@H]1O[C@H](COP(=O)(O)O[C@H]2[C@@H](O)[C@H]([*])O[C@@H]2COP(=O)(O)O[C@H]2[C@@H](O)[C@H]([*])O[C@@H]2CO)[C@@H](OC(=O)[C@@H](N)CO)[C@H]1O
- ATP (MNXM3; chebi:30616), C10H12N5O13P3, charge -4, SMILES NC1=NC=NC2=C1N=CN2[C@@H]1O[C@H](COP(=O)([O-])OP(=O)([O-])OP(=O)([O-])[O-])[C@@H](O)[C@H]1O
- L-serine (MNXM737787; chebi:33384), C3H7NO3, charge 0, SMILES [NH3+][C@@H](CO)C(=O)[O-]
- a tRNAser (MNXM91028; metacycM:SER-tRNAs), C28H34N11O21P3*, charge -3, SMILES [*]OP(=O)([O-])OC[C@H]1O[C@@H](N2C=CC(N)=NC2=O)[C@H](O)[C@@H]1OP(=O)([O-])OC[C@H]1O[C@@H](N2C=CC(N)=NC2=O)[C@H](O)[C@@H]1OP(=O)([O-])OC[C@H]1O[C@@H](N2C=NC3=C(N)N=CN=C32)[C@H](O)[C@@H]1O

The same reaction in each source database:
- KEGG: ATP + L-Serine + tRNA(Ser) <=> AMP + Diphosphate + L-Seryl-tRNA(Ser)

Names: L-serine:tRNA(Ser) ligase (AMP-forming); serine--tRNA ligase
EC numbers: 6.1.1.11 (serine--tRNA ligase)
Source identifiers: KEGG R03662
MetaNetX MNXR146417
